Pathway figure: Low-dimensional controllers—controllers that project the high-dimensional state of the organism and the environment to much lower dimensional space and take restorative actions based on this projection—are found throughout biological systems
Paper: Simple biological controllers drive the evolution of soft modes. Christopher Joel Russo, et al. Proc Natl Acad Sci U S A. 2026 Apr 28;123(17). PMC13123806, F1

Caption: (A) Low-dimensional controllers—controllers that project the high-dimensional state of the organism and the environment to much lower dimensional space and take restorative actions based on this projection—are found throughout biological systems. (B) The cAMP pathway is a low-dimensional controller across eukaryotes: in yeast, diverse environmental inputs (glucose levels, amino acid abundance, nitrogen state, osmotic stress) are integrated into a single cAMP concentration, which then coordinates transcriptional regulation, metabolic adjustments, and cell cycle control. (C) The stringent response is a prokaryotic low-dimensional controller: multiple stress signals (including carbon deficiency, phosphate deficiency, and temperature stress) are integrated into the concentration of (p)ppGpp, which accordingly reprograms the entire cellular physiology
